# GDP-D-mannose:D-Man-alpha-(1->3)-D-Man-beta-(1->4)-D-GlcNAc-beta-(1->4)-D-GlcNAc-diphosphodolichol alpha-6-mannosyltransferase
KEGG reaction R06238

Equation
GDP-D-mannose + G00004 <=> GDP + G00005

Pathways
* N-Glycan biosynthesis (map00510)
* Various types of N-glycan biosynthesis (map00513)
* Metabolic pathways (map01100)

Modules
* N-glycan precursor biosynthesis (M00055)

Enzymes
* GDP-Man:Man2GlcNAc2-PP-dolichol alpha-1,6-mannosyltransferase (EC 2.4.1.257)

Orthologs
* alpha-1,3/alpha-1,6-mannosyltransferase (ALG2, K03843): human ALG2; budding yeast ALG2; Arabidopsis AT1G78800

Cross-references
* RHEA: 29522
